Regulon: HTCS_Fru regulon
Species: Bacteroides thetaiotaomicron VPI-5482
Database: RegPrecise 3
Biological process: Fructosides utilization; Fructose utilization
Effector: Fructose
Regulator family: [Other]
Regulator locus tag: BT1754
Regulog: HTCS_Fru - Bacteroidaceae
Regulator type: Transcription factor
Size: 9 genes in 4 operons
Method: comparative genomics reconstruction; positions are relative to the first gene's start codon

Regulated operons:
Operon scrL
  Site: GTATCAAAA-(12)-GAAACAAAG at -116 (score 7.7)
  scrL (BT1765): Sucrose-6-phosphate hydrolase (EC 3.2.1.26)
Operon scrB-fruP-fruK
  Site: GTAACATCT-(12)-GAAACAAAA at -111 (score 7.9)
  scrB (BT1759): Levanase (2,6-beta-D-fructofuranosidase) (EC 3.2.1.65)
  fruP (BT1758): Predicted fructose transporter
  fruK (BT1757): Fructokinase (EC 2.7.1.4)
Operon susC_Fru-1-susD_Fru-1-scrX-scrM
  Site: GCAACATAT-(12)-GAAACATTT at -115 (score 8.1)
  susC_Fru-1 (BT1763): TonB-dependent outer membrane transporter for fructan oligosaccharides
  susD_Fru-1 (BT1762): Outer membrane polysaccharide binding protein for fructan oligosaccharides
  scrX (BT1761): Predicted outer membrane glycosyl hydrolase
  scrM (BT1760): Predicted sucrose-6-phosphate hydrolase
Operon scrB2
  Site: GTAACGTTT-(12)-GAATCATTT at -98 (score 7.2)
  scrB2 (BT3082): Levanase (2,6-beta-D-fructofuranosidase) (EC 3.2.1.65)
